A mathematical model


Rules and equations
- d(Cpc)/dt = PSpc * (Cisf - Cpc) / Vpc * 0.0166667
- Q = (Vp * Cp + Visf * Cisf + Vpc * Cpc) * 1000
- d(Qint)/dt = Fp * (Cin - Cp) * 16.6667
- d(Cp)/dt = (Fp * (Cin - Cp) / Vp + PSc * (Cisf - Cp) / Vp) * 0.0166667
- d(Cisf)/dt = (PSpc * (Cpc - Cisf) / Visf + PSc * (Cp - Cisf) / Visf) * 0.0166667

Parameters
Cisf mM; Cpc mM; Qint nmol/g; Cp0 = 0 mM; Cisf0 = 0 mM; PSc = 3 ml/(g*min); Cp mM; Fp = 2 ml/(g*min); Cin mM; Vpc = 0.6 ml/g; Cpc0 = 0 mM; PSpc = 3 ml/(g*min)
Visf = 0.15 ml/g; Vp = 0.07 ml/g

Initial assignments
- Qint = (Vp * Cp0 + Visf * Cisf0 + Vpc * Cpc0) * 1000
- Cp = Cp0
- Cisf = Cisf0
- Cpc = Cpc0

This is Comp3FlowExch_0 (Physiome JSim model).



MODEL NUMBER: 0267 MODEL NAME: Comp3FlowExch SHORT DESCRIPTION: Three compartment model for plasma (p), interstitial fluid (ISF) and parenchymal cell (pc) End of Model DIAGRAM:
__________________ | Cp(t) | Fp* Cin(t)---> ---> Fp*Cp(t) | Vp | | ^ | ----PSc-|--------| | v Cisf(t)| | Visfp | | ^ | ---PSpc-|--------| | v Cpc(t)| | Vpcp | | | ------------------
DETAILED DESCRIPTION: Three Compartment model for exchange between plasma, ISF and parenchymal cell with flow in the plasma compartment. The flow transports an inflowing concentration, Cin, into the plasma compartment and transports the outflowing concentration, Cp, out of the plasma compartment.
KEY WORDS: compartment, compartmental, flow, exchange, mixing chamber, permeability, PS/F, washout, inflow-outflow operator, plasma, ISF, parenchymal cell, Tutorial
REFERENCES: None.
REVISION HISTORY: Original Author : GaryR Date: 17/Dec/09 Revised by : BEJ Date: 10/May/10 Revision: 1) Update comment format, fix comment typo